Metabolic-immune synergistic regulation of NFKB pathway promotes CRC
Microbial metabolic profiling reshapes NF-κB-mediated immune metabolic network: a new mechanism for CRC development. Li-Zhi Hu, et al. J Transl Med. 2026;24(NA). PMC12905939, F3

Metabolic-immune synergistic regulation of NF-κB pathway promotes CRC. ROS and inflammatory factors activate NF-κB, up-regulates glycolysis, lipid synthesis and Gln metabolism, promotes PD-L1/IDO1 expression and immunosuppressive cell expansion, thereby promoting CRC progression

Candidate Homo sapiens genes, from OCR of the figure and alias matching: SLC1A5, FASN, GLS, TNF, LDHA
